A KEGG ortholog group

Reactions catalysed:
  5-Amino-6-(5'-phospho-D-ribitylamino)uracil + NADP+ <=> 5-Amino-6-(5'-phosphoribosylamino)uracil + NADPH + H+ (R03458)

Pathways:
  Riboflavin metabolism (map00740)
  Metabolic pathways (map01100)
  Biosynthesis of secondary metabolites (map01110)
  Biosynthesis of cofactors (map01240)

Modules:
  Riboflavin biosynthesis, plants and bacteria, GTP => riboflavin/FMN/FAD (M00125)

Functional classification:
  Enzymes > 1. Oxidoreductases > 1.1  Acting on the CH-OH group of donors > 1.1.1  With NAD+ or NADP+ as acceptor > 1.1.1.193  this ortholog

This ortholog is 5-amino-6-(5-phosphoribosylamino)uracil reductase.
KEGG ortholog K00082
Symbol: ribD2
EC: 1.1.1.193

Cross-references:
  COG: COG1985
  GO: 0008703
